Relations of Homo sapiens (4Z,7Z,10Z,13Z,16Z,19Z)-docosahexaenoyl-CoA in Recon X, through Pathway Commons
These relations were computed from reaction records, so a cited paper may support only one of the underlying steps.

(4Z,7Z,10Z,13Z,16Z,19Z)-docosahexaenoyl-CoA is produced from (6Z,9Z,12Z,15Z,18Z,21Z)-tetracosahexaenoyl-CoA; (7Z,10Z,13Z,16Z,19Z)-docosapentaenoyl-CoA; Cervonyl carnitine [PMID 1528846, 1988962, 11274214]; coenzyme A(4-) [PMID 1528846, 1988962, 8656081, 11274214, 11734571, 15292367]; docosahexaenoic acid [PMID 15292367].
(4Z,7Z,10Z,13Z,16Z,19Z)-docosahexaenoyl-CoA is used to produce (5Z,8Z,11Z,14Z,17Z)-icosapentaenoyl-CoA [PMID 2565344, 3035565]; ATP(4-) [PMID 15292367]; Cervonyl carnitine [PMID 1988962]; acetyl-CoA(4-) [PMID 2565344, 3035565]; coenzyme A(4-) [PMID 1988962, 12897190, 15292367, 18538142]; docosahexaenoic acid [PMID 15292367].
(4Z,7Z,10Z,13Z,16Z,19Z)-docosahexaenoyl-CoA reacts with (R)-carnitine [PMID 1988962]; Diphosphate [PMID 15292367]; FAD [PMID 2565344, 3035565]; adenosine 5'-monophosphate [PMID 15292367]; coenzyme A(4-) [PMID 2565344, 3035565].